Operon: galU
Species: Escherichia coli K-12 MG1655
Database: RegulonDB 14.5
Location: 1291457-1292365, forward strand
Promoter sequences: the transcription start is the capital letter

Genes in order:
1. galU (b1236): UTP—glucose-1-phosphate uridylyltransferase

Transcription units:
- galU, from promoter galUp, start -52 from galU, sequence tatgctaactcgcctccttttcagaacttagccccttcggggtgctgatatactgggatgCgatacagaaatatgaacacg. Weak evidence, PMID 15240254, 8169209.
